L-isoleucine biosynthesis in Methanosarcina mazei (strain ATCC BAA-159 / DSM 3647 / Goe1 / Go1 / JCM 11833 / OCM 88) (Methanosarcina frisia)

Class: Amino-acid biosynthesis

Sub-pathway: 2-oxobutanoate from pyruvate
Step 1 of 3: Putative (R)-citramalate synthase CimA, gene cimA (MM_0671), UniProt P58966, EC 2.3.3.21
  pyruvate + acetyl-CoA + H2O = (3R)-citramalate + CoA + H(+) [RHEA:19045]
  Function: Catalyzes the condensation of pyruvate and acetyl-coenzyme A to form (R)-citramalate.
  Evidence for the pathway: by sequence model

Sub-pathway: L-isoleucine from 2-oxobutanoate
Step 2 of 4: Ketol-acid reductoisomerase (NADP(+)), gene ilvC (MM_0668), UniProt Q8PZ26, EC 1.1.1.86
  (2R)-2,3-dihydroxy-3-methylbutanoate + NADP(+) = (2S)-2-acetolactate + NADPH + H(+) [RHEA:22068]
  (2R,3R)-2,3-dihydroxy-3-methylpentanoate + NADP(+) = (S)-2-ethyl-2-hydroxy-3-oxobutanoate + NADPH + H(+) [RHEA:13493]
  Cofactors: Mg(2+)
  Evidence for the pathway: by sequence model
Step 3 of 4: Dihydroxy-acid dehydratase, gene ilvD (MM_0259), UniProt Q8Q078, EC 4.2.1.9
  (2R)-2,3-dihydroxy-3-methylbutanoate => 3-methyl-2-oxobutanoate + H2O [RHEA:24809]
  (2R,3R)-2,3-dihydroxy-3-methylpentanoate => (S)-3-methyl-2-oxopentanoate + H2O [RHEA:27694]
  Cofactors: [2Fe-2S] cluster, Mg(2+)
  Function: Functions in the biosynthesis of branched-chain amino acids. Catalyzes the dehydration of (2R,3R)-2,3-dihydroxy-3-methylpentanoate (2,3-dihydroxy-3-methylvalerate) into 2-oxo-3-methylpentanoate (2-oxo-3-methylvalerate) and of (2R)-2,3-dihydroxy-3-methylbutanoate (2,3-dihydroxyisovalerate) into 2-oxo-3-methylbutanoate (2-oxoisovalerate), the penultimate precursor to L-isoleucine and L-valine, respectively.
  Evidence for the pathway: by sequence model
